Complex: Exocyst complex
Organism: Rattus norvegicus
Source: CORUM
Purification: ion exchange chromatography;  molecular sieving
Reference: PMID 8982167
The exocyst is a conserved eight-subunit complex involved in the docking of exocytic vesicles. It is thought to be involved in directing vesicles to their precise sites of fusion. The exocyst is regulated by many small GTPases, including members of the Rab, Rho and Ral families. Since Exoc1 from rat was not available in the UniProt database at the time of annotation, the orthologous protein from mouse was used.
Synonyms: Sec6/8 complex
Functions: protein binding; protein transport; protein transporter activity; exocytosis; plasma membrane

Subunits (8):
- Exoc1 (exocyst complex component 1): Exocyst complex component 1
- Exoc2 (exocyst complex component 2): Exocyst complex component 2 
- Exoc3 (exocyst complex component 3): Exocyst complex component 3 
- Exoc4 (exocyst complex component 4): Exocyst complex component 4 
- Exoc5 (exocyst complex component 5): Exocyst complex component 5 
- Exoc6 (exocyst complex component 6): Exocyst complex component 6 
- Exoc7 (exocyst complex component 7): Exocyst complex component 7 
- Exoc8 (exocyst complex component 8): Exocyst complex component 8 
